A KEGG reference pathway (all organisms)

[Interactions and regulation]
* CD80/CD86 activates CD28.
* MHC2 activates TRAV/TRBV.
* TNFSF6 activates TNFRSF6.
* MHC1 activates TRAV/TRBV.
* TNFSF5 activates TNFRSF5.
* IGH activates TSHR.
* CD86 activates CD28.
* IGH inhibits TSHR.

[Orthologs on the map]
* thyroid peroxidase (TPO, K00431) [EC 1.11.1.8]: human TPO
* granzyme B (GZMB, K01353) [EC 3.4.21.79]: human GZMB
* tumor necrosis factor receptor superfamily member 5 (TNFRSF5, CD40, K03160): human CD40
* tumor necrosis factor ligand superfamily member 5 (TNFSF5, CD40L, K03161): human CD40LG
* thyrotropin receptor (TSHR, K04249): human TSHR
* tumor necrosis factor ligand superfamily member 6 (TNFSF6, FASL, K04389): human FASLG
* tumor necrosis factor receptor superfamily member 6 (TNFRSF6, FAS, K04390): human FAS
* thyrotropin subunit beta (TSHB, K05251): human TSHB
* CD80 antigen (CD80, K05412): human CD80
* CD86 antigen (CD86, K05413): human CD86
* interferon alpha (IFNA, K05414): human IFNA1, IFNA2, IFNA4, IFNA5, IFNA6, IFNA7, IFNA8, IFNA10, IFNA13, IFNA14, IFNA16, IFNA17, IFNA21
* interleukin 5 (IL5, K05428): human IL5
* interleukin 2 (IL2, K05429): human IL2
* interleukin 4 (IL4, K05430): human IL4
* interleukin 10 (IL10, CSIF, K05443): human IL10
* CD28 antigen (CD28, K06470): human CD28
* cytotoxic T-lymphocyte-associated protein 4 (CTLA4, CD152, K06538): human CTLA4
* MHC class I antigen (MHC1, K06751): human HLA-A, HLA-B, HLA-C, HLA-E, HLA-F, HLA-G
* MHC class II antigen (MHC2, K06752): human 100507709, 100507714, 100509457, 101060835, HLA-DMA, HLA-DMB, HLA-DOA, HLA-DOB, HLA-DPA1, HLA-DPB1, HLA-DQA1, HLA-DQA2, HLA-DQB1, HLA-DQB2, HLA-DRA, HLA-DRB1, HLA-DRB3, HLA-DRB4, HLA-DRB5
* immunoglobulin heavy chain (IGH, K06856): human IGH
* perforin 1 (PRF1, K07818): human PRF1
* glycoprotein hormones alpha chain (CGA, K08522): human CGA
* T cell receptor alpha chain V region (TRAV, K10784)
* T-cell receptor beta chain V region (TRBV, K10785)
* thyroglobulin (TG, K10809): human TG

[Compounds]
* Iodine (C01382)
* Thyroxine (C01829)
* Triiodothyronine (C02465)

This pathway is Autoimmune thyroid disease.
KEGG reference pathway map05320
Class: Human Diseases > Immune disease

The classification of autoimmune throid disease (AITD) includes Hashimoto's thyroiditis (HT) or chronic autoimmune thyroiditis and its variants, Graves' disease (GD) and autoimmune atrophic thyroiditis or primary myxedema. HT is characterized by the presence of goitre, thyroid autoantibodies against thyroid peroxidase (TPO) and thyroglobulin (Tg) in serum and varying degrees of thyroid dysfunction. During HT, self-reactive CD4+ T lymphocytes (Th) recruit B cells and CD8+ T cells (CTL) into the thyroid. Disease progression leads to the death of thyroid cells and hypothyroidism. Both autoantibodies and thyroid-specific cytotoxic T lymphocytes (CTLs) have been proposed to be responsible for autoimmune thyrocyte depletion. In GD, the TSH-R is the most important autoantigen. Antibodies directed against it mimic the effects of the hormone on thyroid cells, TSH, stimulating autonomous production of thyroxine and triiodothyronine and causing hyperthyroidism. The presence of TSH-R-blocking antibodies that bind the TSH receptor in a similar fashion to the antibodies in patients with Grave's disease but that block rather than activate the receptor explains some cases of atrophic hypothyroidism.

[Related pathways]
* Apoptosis (map04210)
* Cell adhesion molecule (CAM) interaction (map04514)
* Complement and coagulation cascades (map04610)
* Antigen processing and presentation (map04612)
* T cell receptor signaling pathway (map04660)
* B cell receptor signaling pathway (map04662)
* Thyroid hormone synthesis (map04918)

[References]
* Fountoulakis S and Tsatsoulis A. On the pathogenesis of autoimmune thyroid disease: a unifying hypothesis. Clin Endocrinol (Oxf) 60:397-409 (2004) doi:10.1046/j.1365-2265.2004.01978.x
* Chistiakov DA. Immunogenetics of Hashimoto's thyroiditis. J Autoimmune Dis 2:1 (2005) doi:10.1186/1740-2557-2-1
* McIver B and Morris JC. The pathogenesis of Graves' disease. Endocrinol Metab Clin North Am 27:73-89 (1998) PMID:9534029
* Stassi G and De Maria R. Autoimmune thyroid disease: new models of cell death in autoimmunity. Nat Rev Immunol 2:195-204 (2002) doi:10.1038/nri750
* Collins J and Gough S. Autoimmunity in thyroid disease. Eur J Nucl Med Mol Imaging 29 Suppl 2:S417-24 (2002) doi:10.1007/s00259-002-0848-8
* Ruwhof C and Drexhage HA. Iodine and thyroid autoimmune disease in animal models. Thyroid 11:427-36 (2001) doi:10.1089/105072501300176381
* Tsatsoulis A. The role of stress in the clinical expression of thyroid autoimmunity. Ann N Y Acad Sci 1088:382-95 (2006) doi:10.1196/annals.1366.015
* Prummel MF et al. The environment and autoimmune thyroid diseases. Eur J Endocrinol 150:605-18 (2004) doi:10.1530/eje.0.1500605
* Kopp P. The TSH receptor and its role in thyroid disease. Cell Mol Life Sci 58:1301-22 (2001) doi:10.1007/PL00000941
* PubMed ids linked to this entry: 11396701, 11577986, 11913070, 12192541, 15049952, 15132715, 15762980, 17192582, 9534029
